Reaction catalysed:
- (S)-2-ureidoglycine + H2O = (S)-ureidoglycolate + NH4(+)
Rhea reactions: (S)-2-ureidoglycine + H2O = (S)-ureidoglycolate + NH4(+) (RHEA:25241)
Cofactors recorded on its proteins: Mn(2+) (3)

Swiss-Prot proteins (3 in 3 organisms):
- Arabidopsis thaliana (Mouse-ear cress): UGLYAH (Q8GXV5)
- Escherichia coli (strain K12): allE (P75713)
- Oryza sativa subsp. japonica (Rice): UGLYAH (Q7F1K9)

This is EC 3.5.3.26, (S)-ureidoglycine aminohydrolase.
Class: Hydrolases (EC 3.-.-.-) > Acting on carbon-nitrogen bonds, other than peptide bonds (EC 3.5.-.-) > In linear amidines (EC 3.5.3.-)
Comments:
- This enzyme, found in plants and bacteria, is part of the ureide pathway, which enables the recycling of the nitrogen in purine compounds.
- In plants it is localized in the endoplasmic reticulum.
